Arbutin-6P (cpd03697) in ModelSEED biochemistry

formula C12H15O10P, charge -2, mass 351.0; SMILES O=P([O-])([O-])OC[C@H]1O[C@@H](Oc2ccc(O)cc2)[C@H](O)[C@@H](O)[C@@H]1O; InChIKey FBHYCDOVYMVLEN-RMPHRYRLSA-L

Synonyms: 4-hydroxyphenyl 6-O-phospho-beta-D-glucopyranoside; 4-hydroxyphenyl 6-O-phosphonato-beta-D-glucopyranoside; Arbutin 6-phosphate; arbutin 6-phosphate; arbutin 6-phosphate (2-); arbutin-6-p; arbutin-6-phosphate

KEGG C06187; MetaCyc CPD-1162; ChEBI 60929; BiGG arbt6p

Formed in:
- Quinol + beta-D-Glucose 6-phosphate => H2O + Arbutin-6P (rxn03481, EC 3.2.1.86)
- Phosphoenolpyruvate [inside] + Ursin [outside] => Pyruvate [inside] + Arbutin-6P [inside] (rxn05501)
- Ursin + Protein N-pros-phosphohistidine <=> Arbutin-6P + Protein histidine (rxn06860, EC 2.7.1.69)
- D-glucose-6-phosphate + Quinol => H2O + Arbutin-6P (rxn08025, EC 3.2.1.86)
- Ursin [inside] + BglP-EIIBC-phosphate [outside] <=> Arbutin-6P [outside] + BglP-EIIBC [outside] (rxn11066)
- H+ [inside] + Ursin [outside] + PTSH-PHOSPHORYLATED [inside] <=> Arbutin-6P [inside] + Protein-Histidines [inside] (rxn58406)